Lipoprotein biosynthesis (signal peptide cleavage) in Borrelia duttonii (strain Ly)

Class: Protein modification

Member: Lipoprotein signal peptidase, gene lspA (BDU_473), UniProt B5RM28, EC 3.4.23.36
  Release of signal peptides from bacterial membrane prolipoproteins. Hydrolyzes -Xaa-Yaa-Zaa-|-(S,diacylglyceryl)Cys-, in which Xaa is hydrophobic (preferably Leu), and Yaa (Ala or Ser) and Zaa (Gly or Ala) have small, neutral side chains.
  Location: Cell inner membrane; Multi-pass membrane protein
  Function: This protein specifically catalyzes the removal of signal peptides from prolipoproteins.
  Evidence for the pathway: by sequence model
